FLT4-ITGB1-SRC complex
Homo sapiens, CORUM

Complex formation between VEGFR-3 and integrin-beta1 triggers SRC-dependent phosphorylation of VEGFR-3 without the activation of the intrinsic receptor kinase activity.

Synonyms: VEGFR3-integrin-beta1-c-SRC complex
Functions: cell surface receptor protein tyrosine kinase signaling pathway; regulation of cell migration; regulation of angiogenesis; vascular endothelial growth factor receptor signaling pathway; regulation of lymphangiogenesis
Drugs: The clinically approved drugs both, dasatinib and bosutinib, are Src/Abl kinase inhibitor drugs and induce anti-inflammatory macrophages by inhibiting the salt-inducible kinases (PMID: 24692691; 25351958). Dasatinib potently inhibits the proliferation of many Triple-negative breast cancer (TNBC) cell lines. Bosutinib reduced the efficacy of Dasatinib in triple-negative breast cancer cell lines (PMID: 24692691).
Cell line: HUVE cells
Purification: anti bait coimmunoprecipitation
Reference: PMID 20431062

Subunits (3):
- FLT4 (fms related receptor tyrosine kinase 4): Vascular endothelial growth factor receptor 3
- SRC (SRC proto-oncogene, non-receptor tyrosine kinase): Proto-oncogene tyrosine-protein kinase Src
- ITGB1 (integrin subunit beta 1): Integrin beta-1
